Curated chemical-gene interactions, Comparative Toxicogenomics Database
Organism: organism not stated

Interactions in context:
- the compound binds to and results in increased activity of OPRK1 protein (PMID 27556704)

Compound: 22-thiocyanatosalvinorin A (MeSH C573301)
